SBK3 (Homo sapiens): relations recorded in HumanCyc
Pathway Commons derived these pairs by rule from the database's reactions. Any PMIDs belong to those reactions, and may not test the pair.

SBK3 catalyses a step that follows the step catalysed by OGA [PMID 11788610].